Schematic representation of the neuromodulatory action of adenosine in the myenteric plexus of rat ileum
Dual effects of adenosine on acetylcholine release from myenteric motoneurons are mediated by junctional facilitatory A2A and extrajunctional inhibitory A1 receptors. Margarida Duarte-Araújo, et al. Br J Pharmacol. 2004 Mar;141(6):925-934. PMC1574269, F8

Schematic representation of the neuromodulatory action of adenosine in the myenteric plexus of rat ileum. In response to stimulation, extracellular adenosine (ADO) can be originated directly via bi-directional NT from both nerve and muscle cells. In addition, released ATP may be sequentially dephosphorylated by extracellular nucleotidases to form endogenous adenosine. Ecto-5′-nucleotidase (Ecto-5′-NTase), the limiting enzyme of the ectonucleotidase pathway, plays an important role in regulating the rate of local adenosine production from adenine nucleotides. Endogenously generated adenosine can interact with facilitatory A2A receptors located on myenteric nerve varicosities to stimulate the release of ACh. Adenosine signalling is tightly regulated by the nucleoside inactivation mechanisms. Deamination to form INO by ADA existing extracellularly (Ecto-ADA) represents the most efficient mechanism regulating synaptic adenosine levels. Adenosine uptake into cells via facilitated NTS may also contribute and serve to restrict adenosine actions to the release/production region. Note that while the facilitatory adenosine A2A receptor seems to be localised at the neuro-effector region, the inhibitory A1 receptor may be located further away from the sites of adenosine formation and removal and hence may be more accessible to exogenous adenosine. For the sake of clarity, prejunctional muscarinic and P2 receptors are omitted.

Automatic matches of the figure's words to Homo sapiens gene names (unchecked): ADA, ADO, FGFR3, MFAP1
